A glycan

Properties
* Mass: 1400.2
* Composition: (GlcA)1 (GlcN)3 (LIdo)1 (S)7

The glycan described above: Heparin/heparan sulfate
KEGG glycan G05621
Also called: (GlcA)1 (GlcN)3 (LIdo)1 (S)7
